Organism: Shewanella putrefaciens (strain CN-32 / ATCC BAA-453)

Member: 2-succinyl-5-enolpyruvyl-6-hydroxy-3-cyclohexene-1-carboxylate synthase, gene menD (Sputcn32_0310), UniProt A4Y259, EC 2.2.1.9
  isochorismate + 2-oxoglutarate + H(+) = 5-enolpyruvoyl-6-hydroxy-2-succinyl-cyclohex-3-ene-1-carboxylate + CO2 [RHEA:25593]
  Cofactors: Mg(2+), Mn(2+), thiamine diphosphate
  Evidence for the pathway: by sequence model

Sub-pathway: menaquinol from 1,4-dihydroxy-2-naphthoate
Step 2 of 2: Ubiquinone/menaquinone biosynthesis C-methyltransferase UbiE, gene ubiE (Sputcn32_0506), UniProt A4Y2Q5, EC 2.1.1.163, 2.1.1.201
  a 2-demethylmenaquinol + S-adenosyl-L-methionine = a menaquinol + S-adenosyl-L-homocysteine + H(+) [RHEA:42640]
  a 2-methoxy-6-(all-trans-polyprenyl)benzene-1,4-diol + S-adenosyl-L-methionine = a 5-methoxy-2-methyl-3-(all-trans-polyprenyl)benzene-1,4-diol + S-adenosyl-L-homocysteine + H(+) [RHEA:28286]
  Evidence for the pathway: by sequence model

Pathway: menaquinone biosynthesis (quinol/quinone metabolism) in Shewanella putrefaciens (strain CN-32 / ATCC BAA-453).
